Pathway figure: AKT activation via PI3K signaling pathway
Paper: Structural and mechanistic basis of mTORC2 activation of protein kinase AKT/PKB. Nam Chu, et al. Biochem J. 2026 Mar;483(3). PMC13089146, F2
Text mining of the figure suggests these Homo sapiens genes: PTEN, PDK1, AKT1

Caption: Stimulation of RTK by insulin or growth factors leads to activation of PI3K, that can generate PIP3 from PIP2 at the plasma membrane. Next, PIP3 recruits inactive AKT form from cytoplasm to membrane via the binding to AKT PH domain. Once at the plasma membrane, AKT is subjected to a series of phosphorylations at Thr308 and Ser473 by PDK1 and mTORC2 complex, respectively, resulting in full activation. This activation signal is terminated by PIP3 phosphatase PTEN and protein phosphatases PP2A and PHLPP
